RAS pathway and its correlation with RASopathies
Signaling to Cardiac Hypertrophy: Insights from Human and Mouse RASopathies. Valentina Sala, et al. Mol Med. 2012;18(1):938-947. PMC3459479, F1

Schematic representation of RAS pathway and its correlation with RASopathies. A growth factor activates its RTK causing phosphorylation of tyrosines, which are bound by adapter proteins, SHC/GRB2 and GAB. These interact with the activators of RAS, SOS1 and SHP2, and induce the dissociation of GDP and binding of GTP. RAS-GTP activates a cascade of downstream kinases: the MAPK pathway. On the other hand, the inhibition of RAS signaling is mediated by GAPs: RASA1 and neurofibromin 1. The RASopathies are developmental pathologies due to mutations on genes encoding proteins of the RAS pathway. HCM is uncommon in NS and CFC patients. However, nearly all NS patients with mutated RAF1 develop HCM. PTPN11 (encoding SHP2) loss-of-function mutations were observed in the majority of LS patients who developed HCM. Mutations in RAF1 have also been identified in a small percentage of LS with HCM. CS patients harboring HRAS mutations consistently show cardiac hypertrophy. Light gray shading indicates the mutation-specific syndromes accompanied by HCM; dark gray shading indicates those syndromes in which cardiac hypertrophy is less common.

Candidate Homo sapiens genes, from OCR of the figure and alias matching: RASA1, GRB2, CS, CBL, SOS1, SHOC2, BRAF, SPRED1
